Pathway figure: An unexpected biomaterial against SARS-CoV-2: Bio-polyphosphate blocks binding of the viral spike to the cell receptor
Paper: An unexpected biomaterial against SARS-CoV-2: Bio-polyphosphate blocks binding of the viral spike to the cell receptor. Werner E.G. Müller, et al. Mater Today (Kidlington). 2021 Dec;51:504-524. PMC8326012, F3

Caption: Intracellular synthesis and accumulation of polyP; partially hypothetical scheme. (a) Blood platelets are the major stores of polyP. This polymer is presumably synthesized in megakaryocytes, from where the platelets originate by cytoplasmic fragmentation. (b) In mitochondria ATP is produced from reducing equivalents that accumulate during the metabolism of glucose, fatty acids, amino acids and pyruvate, like in the citric acid cycle. The reducing equivalents formed (NADH, FADH2) drive the electron transport chain at the inner mitochondrial membrane, followed by an export of the protons into the intermembranous space. From there the protons are rechanneled via the inner mitochondrial membrane and thereby drive the ATP production by ATP synthase. Finally, ATP releases the mitochondrion via the adenine nucleotide translocase (ANT; inner mitochondrial membrane) and the voltage-dependent anion channels (VDAC; outer mitochondrial membrane) into the cytoplasm. Adjacent to the mitochondria are the acidocalcisomes. In the membranes of these organelles, the Vtc complex is located with its subunits 1–4, where, in budding yeast, polyP is polymerized and pressed into the lumen of the organelle. In vertebrates this pathway is unknown. Adapted with permission . Copyright 2019 American Chemical Society.
